HADH (Hydroxyacyl-coenzyme A dehydrogenase, mitochondrial, Q16836), Homo sapiens
============================================================

Lipid metabolism enzyme curated in SwissLipids (SLP:000001250). Curated reactions: 1.

- acetoacetyl-CoA + NADH + H(+) => (3S)-3-hydroxybutanoyl-CoA + NAD(+) [RHEA:30801]